Pathway: L-ascorbate degradation
Organism: Escherichia coli (strain SE11)

Class: Cofactor degradation

Sub-pathway: D-xylulose 5-phosphate from L-ascorbate
Step 1 of 4: Probable L-ascorbate-6-phosphate lactonase UlaG, gene ulaG (ECSE_4490), UniProt B6I297, EC 3.1.1.-
  L-ascorbate 6-phosphate + H2O = 3-dehydro-L-gulonate 6-phosphate [RHEA:28803]
  Cofactors: a divalent metal cation
  Location: Cytoplasm
  Function: Probably catalyzes the hydrolysis of L-ascorbate-6-P into 3-keto-L-gulonate-6-P. Is essential for L-ascorbate utilization under anaerobic conditions.
  Evidence for the pathway: by sequence model
Step 2 of 4: 3-keto-L-gulonate-6-phosphate decarboxylase UlaD, gene ulaD (ECSE_4494), UniProt B6I2A1, EC 4.1.1.85
  3-dehydro-L-gulonate 6-phosphate + H(+) = L-xylulose 5-phosphate + CO2 [RHEA:14353]
  Cofactors: Mg(2+)
  Function: Catalyzes the decarboxylation of 3-keto-L-gulonate-6-P into L-xylulose-5-P. Is involved in the anaerobic L-ascorbate utilization.
  Evidence for the pathway: by sequence model
Step 3 of 4: L-ribulose-5-phosphate 3-epimerase UlaE, gene ulaE (ECSE_4495), UniProt B6I2A2, EC 5.1.3.22
  L-ribulose 5-phosphate = L-xylulose 5-phosphate [RHEA:18497]
  Evidence for the pathway: by sequence model
Step 4 of 4: L-ribulose-5-phosphate 4-epimerase UlaF, gene ulaF (ECSE_4496), UniProt B6I2A3, EC 5.1.3.4
  L-ribulose 5-phosphate = D-xylulose 5-phosphate [RHEA:22368]
  Cofactors: Zn(2+)
  Evidence for the pathway: by sequence model
